Pacsin3 (MGI:MGI:1891410)
GO-CAM causal activity model. Organism: Mus musculus.

Annotated activities:
- Pacsin3 has cytoskeletal protein binding [PMID 11082044]
- Pacsin3 acts causally upstream of or within negative regulation of endocytosis [PMID 11082044]
- Pacsin3 has protein binding; input Pacsin3 [PMID 11082044]
- Pacsin3 has protein binding; input Wasl [PMID 11082044]
- Pacsin3 has protein binding; input Pacsin1 [PMID 11082044]
- Pacsin3 has protein binding; input Pacsin2 [PMID 11082044]
Other statements:
- Pacsin3 (located in cytoplasm) [PMID 11082044]
- Pacsin3 (located in not trans-Golgi network) [PMID 11082044]